malonyl-CoA:3-hydroxybenzoyl-CoA malonyltransferase
KEGG reaction R04709

## Equation
3 Malonyl-CoA + 3-Hydroxybenzoyl-CoA <=> 4 CoA + 2,3',4,6-Tetrahydroxybenzophenone + 3 CO2

## Compounds
CoA (C00010, C21H36N7O16P3S)
CO2 (C00011, CO2)
Malonyl-CoA (C00083, C24H38N7O19P3S)
3-Hydroxybenzoyl-CoA (C05195, C28H40N7O18P3S)
2,3',4,6-Tetrahydroxybenzophenone (C06355, C13H10O5)

## Substrate-product pairs
CoA / Malonyl-CoA (RC00004)
CoA / 3-Hydroxybenzoyl-CoA (RC00004)

## Enzymes
2,3',4,6-tetrahydroxybenzophenone synthase (EC 2.3.1.151)

## Cross-references
RHEA: 19308
